Casini2022 - Methanothermobacter marburgensis Marburg (BioModels MODEL2211290003): Amino Acids (Isoleucine IV)
Organism: Methanothermobacter marburgensis str. Marburg
3 reactions and 4 genes.

1. Unknown Propionate transporter
   Propanoate, Propionate [extracellular] ⇌ Propanoate, Propionate [cytosol]

2. Propionate--CoA ligase (Acetyl-CoA synthase (propionate)), EC 6.2.1.17
   ATP + Coenzyme A, CoA-SH + Propanoate, Propionate → AMP + Propanoyl-CoA, Propionyl-CoA + Diphosphate + Intracellular proton, H+_c  (cytosol)
   Genes: ISG34_05130 or ISG34_00940
   KEGG R00925

3. 2-oxobutyrate synthase
   Propanoyl-CoA, Propionyl-CoA + reduced ferredoxin + Intracellular proton, H+_c + CO2 ⇌ Coenzyme A, CoA-SH + 2-Oxobutanoate, 2-Oxobutyrate, 2-ketobutyric acid + oxidized ferredoxin  (cytosol)
   Genes: ISG34_04560 and ISG34_04565
   KEGG R01199

Genes: ISG34_05130, ISG34_00940, ISG34_04560, ISG34_04565